Organism: Saccharomyces cerevisiae S288C
Source: CYC2008 curated catalogue

Subunits:
AVO1
AVO2
BIT61
LST8
SLM1
SLM2
TOR2
TSC11

Method: Affinity Capture-Western,Reconstituted Complex
References: PMID 15689497

Complex: TORC 2 complex